Thermodynamics of the reactions of dihydropyrimidinase (EC 3.5.2.2), NIST TECRDB

5,6-dihydrouracil(aq) + H2O(l) = 3-ureidopropanoic acid(aq)
  07TEW/KIS Method: chromatography.
  - K' 25.9, T 298.15 K, pH 6.8, I 0.28 M, rating A
  - K' 160, T 298.15 K, pH 7.84, I 0.32 M, rating A
  - K' 64.8, T 298.15 K, pH 7.38, I 0.31 M, rating A
  - T 298.15 K, pH 7.44, I 0.34 M, rating A